MetaCyc pathway: sulfur reduction I

1 reaction in ModelSEED biochemistry, ordered through shared intermediates.

1. rxn19879 | H2SOXIREDPYRO-RXN.c | H+ + H2S => S + H2 | EC 1.97.1.3

Classes: Sulfur Reduction; Sulfur Compound Metabolism; Inorganic Nutrient Metabolism; Degradation/Utilization/Assimilation